# Furazidin
KEGG drug D07998
Also called: Furagin (TN)

[Properties]
  Formula: C10H8N4O5
  Exact mass: 264.0495
  Mol weight: 264.19

[Efficacy]
  Antibacterial

[Class]
  Antibacterial
  DG01553  5-Nitrofuran antibacterial
  DG01552  Hydantoin type nitrofuran

[Classification]
  Anatomical Therapeutic Chemical (ATC) classification > J ANTIINFECTIVES FOR SYSTEMIC USE > J01 ANTIBACTERIALS FOR SYSTEMIC USE > J01X OTHER ANTIBACTERIALS > J01XE Nitrofuran derivatives > J01XE03 Furazidin
  Drug groups > Antibacterial > DG01553  5-Nitrofuran antibacterial > DG01552  Hydantoin type nitrofuran
  Antimicrobials > Antibacterials > Bactericidal action > Hydantoin type nitrofuran

[Comment]
  ATC code: J01XE03

[Cross-references]
  CAS: 1672-88-4
  PubChem: 96024691
  ChEBI: 131714
  LigandBox: D07998
